Caption: Proposed model illustrating 1O2-triggered EX1-independent and EX1-dependent chloroplast-to-nucleus retrograde signaling pathways. Under severe light stress, β-carotene from PSII RC enriched in grana core acts as a sensor of 1O2 generated by the excited triplet P680 chlorophyll (3P680∗) through the energy transfer from 3P680∗ to stable oxygen molecule (3O2). The subsequent oxidation of β-carotene (β-carotene∗) by 1O2 concomitantly release β-CC, a volatile oxidized derivative, which functions as a messenger involved in the 1O2signaling pathway. MBS1 protein, a zinc finger protein located in cytoplasm and nucleus, acts downstream of β-CC. In grana margin, EX1 may sense 1O2 generated through an as yet unknown process and initiates 1O2signaling in an FtsH2-dependent manner. FtsH2-dependent proteolysis of EX1 appears to be essential in the induction of nuclear gene expression changes. β-CC-induced and EX1-FtsH2-dependent SORGs are reasonably distinct as evidenced that these transcriptomes share relatively a very small portion of genes, signifying the coexistence of these two 1O2signaling cascades in plants.
Paper: FtsH2-Dependent Proteolysis of EXECUTER1 Is Essential in Mediating Singlet Oxygen-Triggered Retrograde Signaling in Arabidopsis thaliana. Vivek Dogra, et al. Front Plant Sci. 2017;8:1145. PMC5489589, F2
Pathway figure: Proposed model illustrating 1O2-triggered EX1-independent and EX1-dependent chloroplast-to-nucleus retrograde signaling pathways
